1-(9Z,12Z,15Z-octadecatrienoyl)-glycerol (cpd40612) in ModelSEED biochemistry

formula C21H36O4, charge 0; SMILES CC/C=C\C/C=C\C/C=C\CCCCCCCC(=O)OCC(O)CO; InChIKey GGJRAQULURVTAJ-PDBXOOCHSA-N

Synonyms: 2,3-Dihydroxypropyl 9,12,15-octadecatrienoate; 2,3-dihydroxypropyl (9Z,12Z,15Z)-octadeca-9,12,15-trienoate; 9,12,15-Octadecatrienoic acid, 2,3-dihydroxypropyl ester; Glyceryl linolenate; Glyceryl monolinolenate

ChEBI 75610

Formed in:
- Glycerol + 1-18:0-2-18:3-phosphatidylcholine <=> 1-18:0-lysoPC + 1-(9Z,12Z,15Z-octadecatrienoyl)-glycerol (rxn51314)
Consumed in:
- Oleoyl-CoA + 1-(9Z,12Z,15Z-octadecatrienoyl)-glycerol <=> CoA + 1-(9Z,12Z,15Z-octadecatrienoyl)-2-(9Z-octadecenoyl)-glycerol (rxn50764)
- H2O + 1-(9Z,12Z,15Z-octadecatrienoyl)-glycerol => H+ + Glycerol + Linolenate (rxn54397)